Reaction: NADH + H(+) + Phellandral = (1R,2S,4R)-neodihydrocarveol + NAD(+)
Mass and charge balanced.
Compounds:
- NADH (MNXM10; chebi:57945), C21H27N7O14P2, charge -2, SMILES NC(=O)C1=CN([C@@H]2O[C@H](COP(=O)([O-])OP(=O)([O-])OC[C@H]3O[C@@H](N4C=NC5=C4N=CN=C5N)[C@H](O)[C@@H]3O)[C@@H](O)[C@H]2O)C=CC1
- H(+) (MNXM1; mnx:PROTON), H, charge 1, SMILES [H+]
- Phellandral (MNXM74856; chebi:167401), C10H16O, charge 0, SMILES CC(C)C1CC=C(C=O)CC1
- (1R,2S,4R)-neodihydrocarveol (MNXM4156; chebi:152), C10H18O, charge 0, SMILES C=C(C)[C@@H]1CC[C@@H](C)[C@@H](O)C1
- NAD(+) (MNXM8; chebi:57540), C21H26N7O14P2, charge -1, SMILES NC(=O)C1=CC=C[N+]([C@@H]2O[C@H](COP(=O)([O-])OP(=O)([O-])OC[C@H]3O[C@@H](N4C=NC5=C4N=CN=C5N)[C@H](O)[C@@H]3O)[C@@H](O)[C@H]2O)=C1

The same reaction in each source database:
- ModelSEED: NAD + (1R,2S,4R)-Neo-dihydrocarveol = NADH + H+ + 4-isopropylcyclohexenecarbaldehyde

Names: alcohol dehydrogenase [NAD(P)+]; ALCOHOL-DEHYDROGENASE-NADP+-RXN.c.metaexp.CPD-10030_CPD-12467_NAD_NADH; alcohol dehydrogenase [NAD(P)]; alcohol:NAD(P)+ oxidoreductase; aldehyde reductase (NADPH/NADH); retinal reductase; alcohol dehydrogenase [NAD(P)(+)]
EC numbers: 1.1.1.71 (alcohol dehydrogenase [NAD(P)(+)])
Source identifiers: ModelSEED rxn35783
MetaNetX MNXR181119
